Regulon: IME1 regulon (part 1 of 4)
Species: Saccharomyces cerevisiae S288c
Database: YEASTRACT+
Systematic name: YJR094C
Product: transcription factor IME1
Targets: 5264 genes: 14 with DNA binding evidence, 5263 with expression evidence, 13 with both
Sign: positive means that the factor raises the gene's expression

ChIP (direct evidence; Pnueli 2004, PMID 15169885). Strain S288c. Condition: Yeast cells were grown in medium with acetate (SA). Genes bound (3):
HOP1, INO1, IME2

Chip-on-chip (direct evidence; Harbison 2004, PMID 15343339). Strain S288c. Genes bound (7):
YCR102C, ADH7, MSH5, YGL041C, YGR017W, CBP2, YLR460C

RT-PCR - wt vs mutant promoter sequence (direct evidence; Gurevich 2010, PMID 20543984). Strain S288c. Condition: SPO (sporulation) medium. Genes positively regulated (5):
DIT1, NDT80, HOP1, IME2, CLB5

ChIP (direct evidence; Kahana 2010, PMID 20739709). Strain S288c. Condition: SD medium. Genes bound (1):
IME1

lacZ - wt vs mutant promoter sequence (direct evidence; Bowdish 1993, PMID 8455605). Strain S288c. Condition: growth in sporulation medium for 8h. Genes positively regulated (1):
IME2

Northern blot - wt vs TF mutant (indirect evidence; Jiao 2002, PMID 11788965). Strain S288c. Condition: SPO (sporulation) medium. Genes positively regulated (1):
REC102

lacZ - wt vs TF mutant (indirect evidence; Pnueli 2004, PMID 15169885). Strain S288c. Condition: Yeast cells were grown in medium with acetate (SA). Genes positively regulated (1):
RPD3

Northern blot - wt vs TF mutant (indirect evidence; Raithatha 2005, PMID 15654101). Strain S288c. Condition: time course during meiosis. Genes positively regulated (1):
CLB5

Northern blot - wt vs TF mutant (indirect evidence; Tevzadze 2007, PMID 17179081). Strain S288c. Condition: Sporulation medium 12h. Genes positively regulated (1):
SPO1

Enzyme activity - wt vs TF mutant (indirect evidence; Kihara 1991, PMID 2038303). Strain S288c. Condition: SPO (sporulation) medium. Genes positively regulated (1):
SGA1

Microarray analysis - WT vs TF Deletion (indirect evidence; Reimand 2010, PMID 20385592). Strain BY4741; S288C; R1158. Condition: Standard YPD conditions Dataset ewxtracted from The Longhorn Array Database (LAD). Transcription factor gene deletion. Genes negatively regulated (25):
PMP1, ATG31, RPS13, YDR290W, KRE29, TAN1, YGR272C, YHR180W, RPB4, SOR1, RQT4, RIX7, CLF1, ASP3-1, YLR156W, ASP3-2, ASP3-4, YLR161W, YLR297W, RCH1, VTI1, PTH4, IZH4, MMS1, YAR053W

Microarray analysis - wt vs TF mutant (indirect evidence; Reimand 2010, PMID 20385592). Strain S288c. Condition: YPD medium; mid-log phase. Genes positively regulated (3):
YML012C-A, YDR034C-D, YGR161C-D

Northern blot - wt vs TF mutant (indirect evidence; Strudwick 2010, PMID 20876298). Strain S288c. Condition: SPO (sporulation) medium. Genes positively regulated (1):
IME2

Northern blot - wt vs TF mutant (indirect evidence; Mitchell 1990, PMID 2183020). Strain S288c. Condition: SPO (sporulation) medium. Genes positively regulated (5):
SPS2, SPS1, SPO11, SPO13, IME2

lacZ - wt vs TF mutant (indirect evidence; Engebrecht 1990, PMID 2183032). Strain S288c. Condition: YPD medium; mid-log phase. Genes positively regulated (1):
MER1

Northern blot - wt vs TF mutant (indirect evidence; Smith 1990, PMID 2247050). Strain S288c. Condition: SPO (sporulation) medium. Genes positively regulated (3):
SPS2, SPS1, HOP1

Northern blot - wt vs TF mutant (indirect evidence; Smith 1990, PMID 2247050). Strain S288c. Condition: YEPAc medium (2% acetate). Genes positively regulated (3):
SPO11, SPO13, IME2

lacZ - wt vs TF mutant (indirect evidence; Piccirillo 2015, PMID 26510787). Strain S288c. Condition: 6-day spots on YNA-2 plates. Genes positively regulated (1):
IME2

Northern blot - wt vs TF mutant (indirect evidence; Smith 1989, PMID 2664470). Strain S288c. Condition: Sporulation medium. Genes negatively regulated (1):
IME2

Northern blot - wt vs TF mutant (indirect evidence; Smith 1989, PMID 2664470). Strain S288c. Condition: YEPac medium. Genes negatively regulated (1):
IME2

RT-PCR - wt vs TF mutant (indirect evidence; Chia 2016, PMID 27605516). Strain S288c. Condition: SPO medium. Genes positively regulated (1):
IME4

RT-PCR - wt vs TF mutant (indirect evidence; Chen 2017, PMID 28906249). Strain FW1900. Condition: FW1900; SPO medium; 30.C; mid-log phase. Genes positively regulated (1):
NDC80

Western blot - wt vs TF mutant (indirect evidence; Moretto 2018, PMID 29472539). Strain SK1. Condition: Sporulation medium. Genes positively regulated (1):
IME1

Western blot - wt vs TF mutant (indirect evidence; PMID 36622328). Strain SK1. Condition: Sporulation medium. Genes negatively regulated (1):
SOD1

RNA-seq analysis - TF Over-expression vs WT (indirect evidence; PMID 36930734). Strain S288c-del-vir1. Condition: 4 hours: RNA-seq was performed under sporulation (meiotic induction) conditions. Overnight YPD cultures were diluted to OD600 of 0.1 in YPA (1% yeast extract, 2% peptone, 1% potassium acetate) and grown 16-18 h at 30°C. Cells were then resuspended at OD600 of 0.5 in 1% potassium acetate (Spo medium) supplemented with uracil, histidine, and leucine, and incubated at 26°C. RNA-seq samples were collected at 4 hours post-transfer to Spo medium. Genes negatively regulated (3):
YAL067W-A, YNCP0004C, YNCL0051C

RNA-seq analysis - TF Over-expression vs WT (indirect evidence; PMID 36930734). Strain S288c-del-vir1. Condition: 2 hours: RNA-seq was performed under sporulation (meiotic induction) conditions. Overnight YPD cultures were diluted to OD600 of 0.1 in YPA (1% yeast extract, 2% peptone, 1% potassium acetate) and grown 16-18 h at 30°C. Cells were then resuspended at OD600 of 0.5 in 1% potassium acetate (Spo medium) supplemented with uracil, histidine, and leucine, and incubated at 26°C. RNA-seq samples were collected at 2 hours post-transfer to Spo medium. Genes positively regulated (1):
YLL066W-B

RNA-seq analysis - TF Over-expression vs WT (indirect evidence; PMID 36930734). Strain S288c-del-vir1. Condition: 8 hours: RNA-seq was performed under sporulation (meiotic induction) conditions. Overnight YPD cultures were diluted to OD600 of 0.1 in YPA (1% yeast extract, 2% peptone, 1% potassium acetate) and grown 16-18 h at 30°C. Cells were then resuspended at OD600 of 0.5 in 1% potassium acetate (Spo medium) supplemented with uracil, histidine, and leucine, and incubated at 26°C. RNA-seq samples were collected at 8 hours post-transfer to Spo medium. Genes negatively regulated (1):
YNCI0008C

RNA-seq analysis - TF Over-expression vs WT (indirect evidence; PMID 36930734). Strain S288c-del-vir1. Condition: 2 hours: RNA-seq was performed under sporulation (meiotic induction) conditions. Overnight YPD cultures were diluted to OD600 of 0.1 in YPA (1% yeast extract, 2% peptone, 1% potassium acetate) and grown 16-18 h at 30°C. Cells were then resuspended at OD600 of 0.5 in 1% potassium acetate (Spo medium) supplemented with uracil, histidine, and leucine, and incubated at 26°C. RNA-seq samples were collected at 2 hours post-transfer to Spo medium. Genes negatively regulated (2):
YNCF0005C, YNCF0009C

Northern blot - wt vs TF mutant (indirect evidence; Pittman 1993, PMID 8385581). Strain S288c. Condition: meiotic cells (6 h in sporulation medium ). Genes positively regulated (1):
REC114

Northern blot - wt vs TF mutant (indirect evidence; Chu 1998, PMID 9660952). Strain YSC328. Condition: Sporulation medium. Genes positively regulated (1):
NDT80

Microarray analysis - WT vs TF Deletion (indirect evidence; Reimand 2010, PMID 20385592). Strain BY4741; S288C; R1158. Condition: Standard YPD conditions Dataset ewxtracted from The Longhorn Array Database (LAD). Transcription factor gene deletion. Genes positively regulated (73):
GRS1, ATG14, TSC10, PGS1, YCR050C, YDR034C-A, ENA2, RAD55, SSY1, UME6, YCG1, YER138W-A, YFL068W, PTR3, SMC2, YGR122C-A, YCK1, TIM44, IME1, BAT2, FAT3, GCN3, PTR2, ALT1, DCR2,
YOX1, UBX2, CDC5, MSN2, MOT3, SEG1, MUB1, YRF1-6, VNX1, CAF120, SRP1, ARP5, AGA1, HOL1, YNR065C, MCH4, ITR2, HAL9, MDM20, AKR2, HIR2, WHI2, MSA1, UFE1, LPX1,
SCD5, YRF1-7, SSU1, SVL3, SWI1, TFC8, NCR1, PDH1, YME1, YBL107W-A, YDR365W-B, YIL080W, YLR035C-A, YMR045C, YOL103W-B, YOR343W-B, YPL257W-B, YFL002W-B, YGR161W-B, YHR214C-B, YML045W-A, YOR192C-B, YPR158W-B

RNA-seq analysis - TF Over-expression vs WT (indirect evidence; PMID 36930734). Strain S288c. Condition: 2 hours: RNA-seq was performed under sporulation (meiotic induction) conditions. Overnight YPD cultures were diluted to OD600 of 0.1 in YPA (1% yeast extract, 2% peptone, 1% potassium acetate) and grown 16-18 h at 30°C. Cells were then resuspended at OD600 of 0.5 in 1% potassium acetate (Spo medium) supplemented with uracil, histidine, and leucine, and incubated at 26°C. RNA-seq samples were collected at 2 hours post-transfer to Spo medium. Genes negatively regulated (1342):
PAU8, FLO9, PBY1, VPS15, MMS4, FES1, TKL2, TFC1, TPS1, ATG14, IRA1, ARA1, SSE2, NPL4, SMY2, FZO1, NTC20, MED8, PGI1, BEM1, COS111, DUR12, NGR1, SDS24, ROT2,
VHC1, THI2, MTC4, RCF3, SHG1, YBR259W, BIT2, HSM3, PPS1, SAF1, APE3, SNF5, GEX1, MRC1, KAR4, APA1, YCL042W, GLK1, GRX1, MXR2, CIT2, ADY2, ADP1, PGK1, POL4,
CTO1, PET18, PMP1, NPP1, BPH1, SNT1, TAF2, SED4, ATG15, CPR4, SRB8, TRX3, KIN82, MSH3, CDC39, EMA35, YCR101C, THI13, LRG1, ADY3, HBT1, FMP45, YDL218W, GDH2, PRR2,
UGA4, HEM3, RTN2, SEC31, UFD2, PPH22, VMA1, GID12, UGX2, SFA1, DHH1, YDL159W-A, ATG9, RPO21, SCM3, ARF2, PPH21, SRF1, CDC53, CDC48, YDL124W, NUP84, TRM3, TMA17, POL3,
BUG1, UBX3, NDE2, MRK1, MDH3, VAM6, PEX19, USO1, YDL057W, MBP1, KNH1, NPC2, GPR1, MPS1, GPD1, GPM2, RPN4, OSH2, MED2, NTH1, SNQ2, RAD61, KCS1, ATG31, VPS54,
REG1, YDR029W, RAD28, MIX14, PST2, YDR034C-A, NRG1, TPI1, EMC10, YOS9, TGL2, RRG1, DOA4, FMP16, SNF11, TPS2, VPS41, SSS1, SLU7, VTC5, GIS1, SPO71, TMN2, YDR109C, FOB1,
ALT2, KIN1, MTC5, YDR131C, YCF1, RGP1, DOP1, NUM1, ENT5, CPR1, SAC3, SEC5, SEC7, HSP42, ARG82, NGG1, CSN9, SND1, RAV2, COQ4, UPC2, AHA1, ADR1, RAD9, GTB1,
CRF1, SIR4, PCF11, IVY1, SEC26, PEX5, YDR248C, HSP78, YDR262W, DIN7, GLO2, DON1, YDR274C, GCN2, RTT103, HRQ1, SSD1, HNT2, PFU1, SUM1, TFB1, PIB1, OMS1, PEP7, UBX5,
SWR1, MSN5, YDR338C, SPC110, GGA1, EAF1, YPR1, XRS2, ATP17, LSM6, RGA2, ATO3, PDR15, SIZ1, SYF1, RAD30, ARO80, SIP1, BNA7, SSN2, ADA2, PPN1, TSA2, TOM1, HEH2,
SPP41, PKH3, UGO1, VPS52, VPS72, PKH1, VPS3, SEC20, LCD1, PSP1, EMI1, EMI2, EUG1, HSP31, STL1, DSF1, SIT1, AVT2, HHY1, PAU2, FRD1, GTA1, YEF1, ECM10, GEA2,
MMS21, UBC8, VAB2, YEA4, SEC3, PRP22, HEM14, BUD25, FAA2, SRB4, YAT2, ZRG8, EDC2, YEN1, ISD11, FCY21, ICL1, PTP3, MRX1, YER079W, AIM9, YER084W, TSC11, AST2, SSA4,
NUP157, SWI4, SLX8, YER121W, SAK1, GLC7, GDI1, YER137C, RTR1, SPI1, BEM2, RAD4, CHD1, DNF1, RPH1, RAD3, BRR2, BMH1, AQY3, LAM5, RPO41, RIM15, EPL1, BUD27, YFL019C,
MDJ1, HSP12, IES1, BLM10, GSY1, AIP5, FAB1, IRC5, SAP155, HXK1, KAP114, SEC15, EMC4, VID30, EDC1, BOL2, SPT16, CHC1, POX1, MDS3, HOS2, CDC55, YGL185C, XRN1, AMS1,
NUT1, INO80, TIP20, YGL140C, SEC27, PCL10, ITC1, SNT2, CWC23, MON1, GPG1, COQ8, CUE3, SEH1, USE1, VPS45, NUP145, MAD1, MPC1, YBP2, PNC1, CGR1, ATE1, BRP1, COG7,
CDH1, CUL3, PRP18, STF2, YGR025W, YGR026W, GSC2, TIM21, NQM1, FMP48, PEF1, SPR3, GID10, ROM1, ENV11, PEX8, GCD2, PIL1, PDC6, CTT1, UTP22, ESP1, MDR1, VMA21, DAM1,
SPT6, YGR117C, YGR122W, SYF2, YGR130C, PHB1, CAF130, VPS62, BTN2, SKN1, THI4, ECL1, GPC1, GTR2, MRPS35, PEX35, PSD2, MSM1, RNR4, UBR1, BUB1, TDH3, FYV8, YGR201C, TDA10,
ZPR1, RTA1, CCH1, CRM1, PET54, HSV2, SPG1, YGR237C, PFK1, MPC3, BRF1, CPD1, SOL4, RIE1, ENO1, COQ6, GND2, RAD2, APL6, SLH1, TAF1, YOR1, ERV29, ARN2, ARN1,
EFM1, VMR1, GUT1, NPR3, YHL017W, RPS20, YHL012W, ETP1, STE20, OSH7, NEM1, GPA1, TDA3, DAP2, RRM3, PUT2, CUP1-1, CUP1-2, PPE1, NMD2, LAM4, KSP1, RTC3, HXT5, PAL2,
GRE3, YPT35, TRR2, SET1, SPS100, YHR140W, RPL42B, LAM1, KEL1, TDA11, PEX18, PRP8, ATG7, ENO2, STB5, IKI1, MDM31, RPS4B, POT1, UBP7, GUT2, ESL1, MLP2, SLN1, TMA108,
OM45, TAO3, MET18, QDR1, NUP159, SDP1, HOS4, PFK26, SLM1, SHQ1, XBP1, SGA1, FYV10, SDS3, CAB2, PCI8, SEC6, RNR3, RGI2, YIL055C, GPP1, NEO1, NOT3, SSM4, RPB3,
VID28, YIL014C-A, EPS1, INP51, MPH1, AIM21, PAN1, EGH1, VLD1, RPR2, DAL3, MGA2, HYR1, GTT1, LAA1, YJL206C, RCY1, UBP12, ATG36, ATP12, CPS1, TPK1, YJL163C, JJJ2, FMP33,
VPS35, DAS1, ROQ1, GLG2, AIM23, URA2, TRK1, SPT10, MTC1, NCA3, SET4, SAP185, BCK1, BBC1, TPH3, CYR1, MHO1, TDH2, GEA1, RAV1, RAD26, SSC1, TAH11, ANB1, UTR1,
MNN14, NTA1, EAF6, ACF4, EMC2, BIR1, FIP1, SFC1, YJR096W, YUH1, TDA4, STE24, JHD2, VPS70, NMD5, IML1, HIR3, BAT2, YJR149W, DAN4, AAD10, THI11, MCH2, JEN1, URA1,
OXP1, UBA1, TOR2, PEX1, YKT6, SDS22, PXA2, FAT3, FAS1, NNK1, KKQ8, MRP49, APE2, GPM1, NNR2, MCR1, DBR1, MRP8, TGL1, APL2, OCT1, RCI50, RRN3, HAP4, YKL107W,
SEG2, YPF1, BUD2, YKL091C, MDH1, SMY1, YNK1, MNR2, FBA1, NUP120, TUL1, TTI1, GPX1, UFD4, CAP1, BYE1, OSH6, FOX2, YPT52, YKR018C, BCH2, SAP190, SPO14, DAL80, GAP1,
FMP46, TRK2, MRS4, DYN1, OAF3, AIM29, ECM4, VPS501, TRZ1, NUP133, PRP16, MLP1, ESL2, PCK1, FLO10, GEX2, GTT2, VPS13, YLL032C, GPI13, TPO1, HSP104, PAU17, SSA2, KNS1,
BPT1, PUF3, YLR001C, THI73, TEN1, BRE2, ADE16, RAD5, SMF3, RIC1, PDC1, RPS0B, IES3, NRS1, PET309, XYL2, RGR1, LAM6, FMP25, EMP46, SMC4, CSF1, NYV1, SEN2, REX3,
YLR108C, AHP1, APC2, DCN1, TIS11, DPH6, SMD3, PEP3, GID11, STM1, YLR152C, YLR162W, MAS1, SHH4, SEC10, APS1, TAG1, IDP2, TFS1, ATG26, COQ9, CRR1, CPR6, MSC3, IFH1,
ECM22, VPS34, IRC20, SYM1, NDL1, HAP1, HSP60, VPS63, YPT6, RPS28B, BOP2, DCS1, CMG1, ECI1, ACO1, STT4, CDA2, IMH1, CDC25, ATG39, BUD6, PEX30, TMA10, YLR345W, CIS1,
KAP95, DIC1, ORM2, LUG1, RSC2, STE11, MDM30, SSQ1, ROM2, FBP1, SKI2, SFP1, VIP1, CTR3, YLR419W, URA4, DCK1, ATG17, TUS1, SEN1, CNA1, ECM30, SEC39, RPS1A, SIR3,
VMA6, SST2, FMP27, YML131W, MSC1, NAB6, COQ5, MDM1, NUP188, TSL1, RAD10, YML083C, CFF1, TCB3, COG8, DAK1, ORC1, MFT1, NTE1, HUG1, RSE1, CAT2, AMD1, USA1, RPS18B,
PSP2, PPZ1, SPT5, YAP1, GLO1, YML003W, MIX17, PLB2, SOK2, SPO20, PEX9, YMR027W, EIS1, MSN2, CCS1, SUB1, ARA2, STB2, BUB2, AVO2, ABF2, ISF1, YMR090W, YPK2, YKU80,
SPG4, HFD1, EUC1, YMR114C, SHH3, EPO1, STO1, POM152, GAT2, PSO2, CIN4, SIP5, IMP1, YIM1, TPP1, ATG16, CVM1, DNF3, ALD3, ALD2, EAR1, DDR48, PAI3, SIP18, ECM5,
CTL1, YMR181C, HSC82, GCV2, SGS1, SPG5, YMR196W, PFK2, YMR206W, SKY1, TRS130, ESC1, UBP8, MRE11, TAF7, RPS10B, PEP5, BCH1, CUS1, FAA4, RKR1, GAD1, MLO1, ROY1, URA10,
ATR2, CAT8, YKU70, PRC1, ADH2, UBP15, FET4, YMR320W, SNO4, ERR3, PEX6, MDJ2, FIG4, MON2, SEC21, CUS2, ERG24, TOF1, SEC2, ALP1, PIK1, IST1, LTO1, DSL1, SIP3,
TEX1, RAD50, ATG2, YTP1, SQS1, ALG9, MGS1, PEX17, SPS19, PSY2, NNR1, GCR2, YNL195C, YNL194C, YNL193W, RPS3, APC1, YNL165W, RIA1, CBK1, MPF1, MEP2, YNL140C, THO2, YNL134C,
DCP2, MLS1, YNL115C, YAF9, PHO23, YPT53, YNL092W, NST1, TOP2, MKT1, APJ1, YDJ1, VAC7, COG5, COG6, IDH1, SSN8, FAP1, PBI2, HEF3, IDP3, SIS1, LST8, CIT1, ATO2,
ATG3, ACC1, SSK2, ABZ1, SOL1, EGO4, ZRG17, LYS9, PDR18, YNR071C, MAN2, IMA2, FRE7, GRE2, PEX11, CTR9, RIB4, PPM2, RTC1, HRT1, VPS68, MDH2, TRM13, HRP1, RRI2,
IZH4, PKH2, SDD3, HAL9, DUF1, PHM7, ATG34, IRA2, YOL075C, SDH5, RIB2, INP54, CRT10, MAM3, GPD2, THI20, PSH1, DDR2, GAL11, SMC5, OPI10, LAG2, TLG2, HRD1, SIN3,
DNL4, SGT2, YOR019W, DDL1, STI1, CIN5, YOR029W, DFG16, AKR2, CYC2, GLO4, VHS3, SGT1, UFE1, SKI7, TGL5, LPX1, TCB1, PTC5, CMR2, RKI1, NUP1, CRC1, VAM3, INP53,
YOR111W, CEX1, AZF1, RIO1, GCY1, UBP2, CAT5, RGA1, AFI1, IDH2, ELG1, SMP3, RPB2, SLP1, NFI1, MTR10, PNS1, YRR1, GET4, SEY1, SWT1, GLN4, DCS2, ALE1, DCI1,
GSP2, YOR186W, ULS1, SLK19, GEP3, RET1, AIM41, RFC1, DSC3, HER1, VPH1, TPO4, RDL1, YOR289W, YPK9, RPS10A, UAF30, YOR296W, MBF1, ISW2, SLY41, SNU66, COT1, HSH49, MYO2,
PDR10, MIP1, KRE5, TYE7, PUT4, CIN1, SOG2, GDS1, PIP2, ALD4, GDH1, AMF1, YOR387C, HSP33, ERR1, PAU21, ERR2, HSP32, YPL278C, YPL277C, DIP5, FUM1, THI21, GYP5, HSP82,
YAR1, ENV7, FAS2, USV1, GRE1, FMP40, YPL216W, SRP72, TPK2, AFT2, RPL7B, OXR1, APL5, UIP4, TCO89, PPQ1, MEX67, REV3, ATG29, YPL150W, MKK2, GIP3, ISU1, RDS2, RNY1,
DBP1, CQD1, SSE1, SYH1, INA17, YDC1, RPS9A, GPI2, GCR1, MUK1, VPS28, ALD6, LEE1, VPS16, SSN3, PMA2, RQC2, CHL1, NCR1, LSP1, CIT3, PDH1, HAL1, ICL2, SDD4,
ATH1, CSR2, NTO1, SRO7, ATG11, SEC8, HOS1, MED1, OPY2, MRL1, GRS2, YPR089W, NVJ2, TMH18, RPL11A, FHL1, COG4, RGC1, AXL1, CTR1, YPR127W, SPN1, MSS18, NCE102, NCA2,
CUR1, GPH1, YPR172W, HDA3, GDB1, SKI3, GDH3, BDH2, BDH1, ACS1, OAF1, AIM2, GEM1, CDC19, FUN19, MYO4, FRT2, SAW1, DRS2, PSK1, FUN14, SSA1, VPS8, PAU7, SWH1,
PAU9, SRO77, PKC1, BRN1, ROX3, TEL1, PET112, NUP170, ATG8, SSA3, AAR2, UBP13, SAS3, MOH1, RRT1, EDE1, ECM13, FUI1, PIM1, PEP1, RRN6, SLA1, PDR3, UTP20, ECM15,
UGA2, GRX7, KAP104, GAL7, FUR4, SCO2, OLA1, ETR1, YBR027C, REB1, REG2, YBR053C, YRO2, MRX18, UBP14, AKL1, CNM1, ECM2, TIP1, TAT1, HSP26, SPT7, UBC4, YBR085C-A, IST2,
ALY2, YJL068C, MPM1, IKS1, TDH1, CHM7, MHP1, NUP192, IRC18, KAR2, VPS53, NFT1, YKR104W, YAR009C, COQ21, YCL019W, YCL012C, YCR024C-B, YDR034C-D, YBL005W-B, RDN18-2, YDR034C-C, YDR098C-B, YDR210C-C, CSH1,
YDR316W-B, YDR365W-B, YDR365W-A, YER160C, YER138C, YFL002W-A, YGR161C-D, MIN10, YGL006W-A, YGR027W-B, YGR038C-A, YGL188C-A, YGR038C-B, YGR027W-A, RUF5-2, YHL009W-B, YHL009W-A, YHR050W-A, YIR021W-A, YJR027W, YJL113W, YJL114W, IMT1, YLR157C-B, YLR035C-A,
HSK3, YLR227W-B, YLR227W-A, DPA10, YLR410W-A, YML045W, YML039W, YMR045C, YMR105W-A, GIP2, YMR175W-A, CMC4, YNL284C-B, YOL103W-B, YOL103W-A, YOL038C-A, YOR011W-A, MCO10, YOR142W-B, YOR142W-A, YOR192C-A, YOR343W-B, YOR343W-A, YPL257W-B, YPR158C-D,
YPL119C-A, YPL060C-A, YPR137C-B, YBL005W-A, YBL071C-B, 15S_RRNa, 21S_RRNa, SNR24, SNR37, SUS1, YBR012W-B, YCL020W, YDR210C-D, YDR210W-B, YDR261C-D, YDR261W-A, YDR261W-B, YFL002W-B, YGR161W-A, YGR161W-B, YHR214C-B, YJR029W, YLR410W-B, YMR046C, YMR050C,
YMR051C, YNL054W-B, YOR192C-B, YOR192C-C, YPR158W-B, YNCN0008C, YNCG0037W, YBL100W-A, YBL100W-B, YCL048W-A, CMI8, YIL105W-A, DPC7, YPR145C-A, RUF5-1, YHR054C-B, YHR052C-B

RNA-seq analysis - TF Over-expression vs WT (indirect evidence; PMID 36930734). Strain S288c. Condition: 2 hours: RNA-seq was performed under sporulation (meiotic induction) conditions. Overnight YPD cultures were diluted to OD600 of 0.1 in YPA (1% yeast extract, 2% peptone, 1% potassium acetate) and grown 16-18 h at 30°C. Cells were then resuspended at OD600 of 0.5 in 1% potassium acetate (Spo medium) supplemented with uracil, histidine, and leucine, and incubated at 26°C. RNA-seq samples were collected at 2 hours post-transfer to Spo medium. Genes positively regulated (1388):
SEO1, TIM12, PHO3, PHO5, YBR096W, YMC2, CYC8, LYS2, GRS1, SHE3, CKS1, SUP45, ADH5, RTC2, YSW1, RPB5, SLI15, IFA38, CDC28, TOS1, YSY6, TYR1, SEC66, SWD3, EHT1,
DTR1, SMP1, YBR184W, MBA1, PCH2, GDT1, MSI1, YBR197C, MCM7, MET8, PYC2, PCS60, SLX1, SWC5, PBP2, AAG1, ERT1, YBR242W, ALG7, HIS7, ARO4, SPO23, DUT1, RIB5, POP4,
TAE1, MIC12, MRPL37, CHK1, DUG2, MRPL27, YBR284W, YBR292C, VBA2, SUL1, PHO89, MAL31, MAL32, COS2, CHA1, VAC17, FYV5, MIC10, PEX34, MGR1, HIS4, FUS1, HBN1, AGP1, LEU2,
ILV6, STP22, CDC10, SAT4, HTL1, YCR023C, ELO2, PHO87, YCR043C, PER1, RRT12, IMG1, BUD23, THR4, YIH1, TAH1, TVS1, IMG2, TUP1, YCR087C-A, GIT1, COS7, SOR2, YDL241W, PHO13,
GYP7, MFG1, PTP1, SSB1, GCS1, WHI4, TIM22, NOP6, YDL211C, NHP2, MRPL11, GGC1, NUS1, ARF1, YDL186W, RPL41A, PCL9, DLD2, YDL177C, PAR32, GLT1, UGA3, FAP7, MSH5, BPL1,
PCL2, SNA4, YFH1, CYK3, QRI7, QRI1, LUC7, YDL086W, YDL085C-A, BDF2, IDP1, UBC9, RAD59, PSA1, MCH1, SLC1, STP4, MRP10, PUS9, NOP1, YDL012C, YDL009C, MCD1, TRP1, DAD1,
ARO3, KRS1, HEM13, BAP3, HEM12, PST1, UBC5, PPH3, TVP23, RRP1, ILT1, RLI1, UBC13, GRX3, TVP15, ARX1, PDS1, MRX14, SWF1, ARO1, SAC6, MKC7, SWI5, RPA14, YDR157W,
HOM2, SDH4, SCC2, UPS3, CCT6, UME6, YDR222W, HTB1, HTA1, HEM1, LYS4, PRP42, MET32, RKM4, CIA1, RRP45, PHM6, ZIP1, GIC2, DAD4, ASP1, FCF1, YDR341C, HXT7, PAL1,
YPS7, TRR1, TRP4, MOR1, PHO92, BCS1, IAT4, SPT3, HPT1, URH1, RPB7, ADE8, DYN2, NPL3, THI74, ECM11, GUK1, RMT2, DIG2, PHO8, RIB3, PAC11, SLD5, MZM1, ITR1,
PLM2, SAM2, GIN4, GNP1, SPS2, CAB1, FIT1, YEL077C, YEL075C, RMD6, DLD3, HXT13, HPA3, SOM1, GLY1, IES6, GDA1, UTR2, CYC7, UTR4, HYP2, MTC7, BUD16, SNU13, RIP1,
URA3, GTT3, MIT1, IRC22, MNN1, PMI40, YER010C, BIM1, SPC25, GPA2, PHM8, KRE29, GLN3, MXR1, SAH1, MEI4, HOM3, HIS1, FCY2, CEM1, ARG56, RNR1, VTC1, ALD5, SER3,
ILV1, PTC2, TRP2, MET6, IES5, RAD51, YCK3, COM2, YER134C, COX15, UBP5, FTR1, LSM5, SPT15, PEA2, YER152C, OXA1, MYG1, YER158C, BUR6, GCG1, ADK2, GRX4, TMT1, DMC1,
FMP10, TOG1, YER186C, YER187W, YRF1-2, YFL067W, YFL066C, YFL065C, YFL064C, COS4, ZNF1, YFL051C, FMP32, SEC53, TUB2, AGX1, CAF16, SMX2, GNA1, AUA1, WWM1, VTC2, MSH4, DEG1, DCV1,
YFR012W-A, IGD1, YFR018C, HIS2, ULI1, ECO1, MET10, RPL29, QCR6, YFR035C, CDC26, OSW7, CNN1, RET2, IRC7, COS12, YGL262W, PAU11, YPS5, ADH4, ZRT1, HXK2, HFM1, RMR1, RAI1,
DOC1, ADE57, OST5, MTC3, VRG4, SDT1, SKI8, ARO8, MCM6, EMP24, COX4, TPN1, STR3, MND1, ATG1, BUD13, CDC43, LYS5, ARO2, SCS3, MET13, CDC20, ARC1, SRM1, YGL081W,
HNM1, RPB9, MNP1, PUS2, PYC1, RAD6, YGL039W, HOP2, TRP5, PGD1, PIB2, ALK1, ERG4, PMA1, ERG26, EFM5, PEX31, YGR017W, YGR018C, ERV1, YGR035C, BUD9, UFD1, SCM4, YGR054W,
MUP1, VHT1, ART5, DBF2, VAS1, NOP7, CLB1, CLB6, CLD1, PPT1, ASN2, FHN1, LSB1, TPO2, RSR1, YGR153W, CYS4, NSR1, YGR164W, YIP1, TYS1, HGH1, CRH1, HIP1, SKI6,
SNG1, YCH1, ADE3, CIR1, SER2, AMA1, SMI1, PHO81, YHB1, KEL2, MES1, FOL2, HUA1, SCW4, PXR1, ZUO1, MAL13, MAL11, MAL12, COS6, YRF1-3, YHL049C, COS8, CBP2, YHL037C,
MUP3, ECM29, RIM101, RIM4, SPO11, AIM17, OTU2, YHL008C, LAG1, TIM10, ERG11, ARD1, SPO13, YSC83, ARG4, DED81, YHR020W, MAS2, THR1, YHI9, ERC1, YHR033W, VMA10, SRB2, NCP1,
DOG2, INM1, FSH1, COX6, PAN5, DYS1, PCL5, ERG7, NOP10, SAE3, GAR1, GEP4, COX23, CIA2, EPT1, NDT80, ANS1, YHS7, FUR1, NSG1, SPL2, RPC10, SKG6, SPO12, SPO16,
REC104, MPC2, SOL3, FMO1, GND1, SSP1, PTH1, ERG9, EGD2, RPN10, PPX1, SMN1, SKN7, BAT1, YHR214W, PHO12, IMD2, YHR218W, YIL177C, YIL165C, NIT1, YIL163C, AIM20, RRD1, PAN6,
AXL2, FLX1, SIM1, QDR2, RHO3, HIS5, POR2, YIL108W, MOB1, YIL089W, AIR1, THS1, SER33, SPO22, HOP1, VHR1, MET30, PKP1, APQ12, ULP2, SNL1, TIR3, EST3, CFD1, IST3,
DSN1, SQT1, FLO11, MND2, YVH1, DAL1, LYS1, NRE1, PAU15, YIR042C, YJL225C, YJL218W, YJL213W, PEX2, NUC1, NCE101, ACO2, ELO1, RPL39, SWE1, GON7, MNN11, KRE9, RFA3, TOH1,
ASG7, HAL5, PIR5, HSP150, CIS3, FAR1, INO1, SNA3, TIM17, MRS3, ALB1, RPE1, YJL118W, PRM10, YJL107C, IME2, GSM1, MEF2, GSH1, CCT3, VTC4, OST1, AVT1, POL31, SUI2,
MET3, ILV3, ESS1, LSM8, BNA1, RBH2, CPR7, CYC1, RPA12, YAE1, HAM1, LIA1, MIR1, IME1, ADO1, ECM27, CPA2, PXP2, NNF1, STR2, MET5, YJR142W, YJR154W, SOR1, COS5,
COS9, SRY1, SAC1, TRP3, STE6, ADD66, MNN4, DPH2, ASH1, SPE1, STE3, TPO5, PIR1, RCN1, SDH1, RMA1, PMU1, OAC1, RAD27, AAT1, GFA1, MTC2, CWP2, CYT2, SRX1,
HOT13, TEF4, DHR2, YKL069W, TMA19, MDM35, SFK1, MMO1, PHD1, AIM26, YKL033W-A, IXR1, MAE1, SKA1, RAM2, MFI2, PUT3, MRT4, MET14, YKR005C, PRY2, YKR015C, GCN3, CAF4, KAE1,
YKR041W, UTH1, SHB17, PLN1, KTR2, CCP1, MET1, MSA2, MRPL20, TVP38, PXL1, SRP40, YLL067C, YLL066C, PAU18, AYT1, MHT1, MMP1, HSU1, JLP1, YLL056C, YCT1, YLL053C, RNP1, SDH2,
RRT7, COX19, DPS1, YEH1, RTT109, PAM18, SDO1, SED5, MLO50, EMA19, SHM2, REX2, FRS1, MEF1, GAL2, EMP70, RAX2, ALT1, SUL2, KIN2, ERG27, CCW12, YLR112W, HOG1, YPS1,
YPS3, USB1, CKI1, RKM5, SLS1, RRN5, RMP1, SPE4, RNH203, ASP3-4, YLR161W, CBF5, YLR179C, SAM1, TOS4, SKG3, MMR1, HCR1, UPS1, NCW2, NOP56, PNP1, TUB4, CCC1, CDC42,
TOP3, MAP1, YEF3, TMA7, RED1, RSO55, GSP1, YHC1, ECM38, EXG1, HRI1, YLR302C, MET17, UBC12, SPH1, CDC3, NKP2, TAD3, EST2, REC102, JIP3, MID2, VRP1, SPO77, FKS1,
ADE13, YLR363W-A, GRX8, ELO3, VID22, STP3, RPS29A, CCW14, ATP10, CST9, INA1, PUN1, VPS36, IMD3, DIF1, CAR2, MRPL4, GMC2, FPR4, YLR464W, YRF1-4, YRF1-5, YML133C, COS3, ERG13,
PGA3, TUB3, PHO84, ATR1, URA5, CAC2, CUE4, TAF13, VPS9, TUB1, CPR3, SMA2, SML1, IMD4, SUR7, YML6, UNG1, YML018C, TRM9, CDC5, AIM34, PLB1, ADI1, ANY1, HXT2,
SEC59, UBC7, HOF1, RCH1, YET2, ARG80, FET3, ARG7, NAT4, MOT3, IRC21, SDD2, PDS5, YMR082C, NPL6, CTF13, SNO1, MTG1, SRT1, LAF1, ILV2, RPL15B, NCW1, PKR1, SAS2,
REC114, FDO1, TIF34, LDO45, LDO16, MME1, MMT1, ICY1, CLN1, ERG2, HFA1, ERG12, SCJ1, GAS3, ERG8, FMP42, MRPL44, RNH1, RNA1, TAF9, ADG3, GTO3, COX7, YMR265C, RRN9,
RCE1, DSK2, GPI12, RIT1, GOT1, LCB1, ADE4, SCW10, FKS3, GAS1, DIA1, YMR316C-A, ADH6, YMR321C, YRF1-6, COS1, ABH1, DAL82, SKP2, TOS6, CLA4, PCL1, CAF40, WSC2, CAF120,
MET2, BSC4, YIF1, ATX1, RPA49, ZWF1, NAR1, POP1, ADE12, PPN2, RRG9, MRX7, MER1, SSB2, SPS18, SLZ1, CHS1, DUG3, SWT21, IPI3, PBR1, SKO1, BNI5, CUZ1, YCK2,
GIM3, INN1, PGA2, LSM7, AAH1, NRK1, NAF1, DMA2, RPC19, DBP2, CYB5, YNL108C, INP52, LEU4, YNL095C, EOS1, IMP4, MLF3, MSK1, RNH201, TOM7, SUN4, NOP2, YNL058C, OCA2,
COX5A, YNL046W, YIP3, NCE103, YNL033W, HHT2, HHF2, KTR5, EFM6, ARK1, YNL019C, SPO1, YNL011C, MRP7, HRB1, PET8, NRM1, PHO91, YNR014W, SMM1, RCF2, ARE2, ATP23, PPG1, COQ2,
MVD1, YNR048W, POP2, BIO4, BIO3, MNT4, FRE4, YNR064C, DSE4, YNR068C, BSC5, AIF1, COS10, PAU6, BDS1, YOL163W, YOL162W, ENB1, HPF1, ZPS1, ARG8, GAS4, YOL131W, ALR1, TRM11,
MCH4, YOL118C, SKM1, MSB4, ZEO1, INO4, WSC3, NDJ1, WRS1, RFC4, TRM10, YPQ1, SPO21, MHF1, REX4, ATP19, MDM20, HST1, MET22, PRS5, ARG1, YOL036W, SIL1, GAS5, YOL029C,
YAP7, TOS7, ESC8, CMK2, HTZ1, PLB3, RCL1, COQ10, CSI2, RPB11, YSP3, TIR2, AUS1, YOR012W, YOR015W, HST3, BUB3, EXO1, TOM6, ETT1, CYT1, ALG8, CDC21, RTS2, BUD21,
ATX2, OST3, LEU9, ORT1, BAG7, SIA1, PNO1, RPS28A, YRM1, MED4, HEM15, MPC54, LAS17, RPS30B, SER1, LIP5, BFR1, MRM1, HIS3, DED1, SAS5, ODC2, IRC13, ABP140, ENV9,
SRL1, TMA16, RBL2, FSF1, HEM4, PLP2, YOR283W, HUA2, RDL2, MPD1, BUD7, RAX1, YOR302W, CPA1, BIL1, RRG7, NOP58, DGK1, SFG1, PRO2, ALA1, TEA1, YOR338W, UBC11, RPA43,
YOR342C, YOR343C, MEK1, CIR2, SNX3, YOR385W, YRF1-7, SAM3, SAM4, PBI1, ATP15, KAR9, YPL264C, CLN2, YAH1, ATG41, RBD2, YPL245W, HUT1, CIN2, SUI3, SSO1, ALG5, CBP3, PUS1,
NIP7, RKM1, YIG1, ETL1, POS5, MF(ALPHA)1, RTT10, COX10, SVS1, KIP2, ATG5, PPT2, POC4, ODC1, HHO1, SPC29, MEI5, CAR1, FMP30, MSY1, SSU1, HTC1, LCL1, LGE1, KTR6,
OAZ1, YPL039W, MET31, YFS1, SRL4, TRM44, ERG10, RMI1, VTC3, CTF19, HST2, CIP1, AIM45, REC8, SUT2, MCM4, ATP20, EAF3, YPR027C, HTS1, GLN1, MCM16, TAH18, MAK3, NHP6A,
YPR053C, BRR1, YMC1, ARO7, FCY1, TKL1, YPR078C, RDS3, RPC40, DBF20, PIS1, ALE2, RRG8, CLB2, CLB5, YLH47, ANT1, MEP3, KAR3, ASN1, URN1, MAY24, TPO3, TDA6, KRE6,
TIF3, MRP2, MET16, JIP5, CSA1, DPB2, PRP4, DPM1, QCR2, YPR195C, SGE1, HED1, SNR81, SNR84, SNR86, BOL3, CLN3, PMT2, ATS1, SYN8, DEP1, CYS3, RFA1, ADE1, KIN3,
YAR064W, YAR066W, PHO11, YBL113C, YBL112C, YBL111C, MIX23, RTG3, SFT2, BNA4, MRX3, SCS22, BOI1, CDC27, ALG3, YBL081W, ILS1, AST1, KIP1, IAI11, YBL055C, COR1, URA7, RIB1, HEK2,
PET9, YBL029W, POP8, FUS3, FMT1, ALK2, HTA2, HTB2, GPI18, DSF2, HHF1, HHT1, YPK3, CDS1, RPL4A, EDS1, HMT1, PDX3, CSG2, FAT1, QDR3, ZTA1, FMP23, RFS1, TSC3,
TRM7, ALG14, RDH54, ECM33, RFC5, POL30, KHA1, SIP4, ARG3, TAX4, PRY1, PRY3, ICS3, PSF2, ARG2, UTP18, MRPL8, BNA3, YJL052C-A, IRC8, UBX6, SDH9, YJL043W, TAD2, ECM19,
YBR196C-A, YBR221W-A, TYC1, EGO2, MHF2, YDR182W-A, YDR524C-B, YEL076C, YEL076C-A, YER053C-A, YER159C-A, YFL041W-A, TLC1, YGR109W-A, IMT2, RDN58-2, YHR175W-A, CMI7, LSO1, YKL068W-A, TAR1, YLR154C-H, RRT15, YLR285C-A, YLR342W-A,
ERI1, YMR001C-A, VMA9, AMK1, YNL042W-B, YNR075C-A, YOL164W-A, YOL097W-A, ITS1-1, YOR293C-A, YOR394C-A, COA2, YPL152W-A, YPL038W-A, LSR1, YPR158W-A, YAL037C-A, YAR035C-A, YBR012W-A, YJL077W-B, AAP1, SNR31, SNR33, SNR35, SNR42,
SNR43, SNR57, SNR61, SNR62, SNR69, SNR7-L, SNR7-S, SNR77, SNR78, SUP2, YGR161W-C, YHR213W-B, YHR214C-C, YNCK0019W, YNCG0030C, YNCP0018C, YNCO0019W, YNCH0009C, YNCK0007W, YNCG0004W, YNCB0015W, YNCG0002C, YNCO0021C, SRG1, ADF1,
YDR524W-C, RUF20, RUF21, WIP1, FMP49, RDN5-1, YDL007C-A, YEL009C-A, YER145C-A, YJL077W-A, YLR146W-A, RDN5-2, YKL104W-A

RNA-seq analysis - TF Over-expression vs WT (indirect evidence; PMID 36930734). Strain S288c. Condition: 4 hours: RNA-seq was performed under sporulation (meiotic induction) conditions. Overnight YPD cultures were diluted to OD600 of 0.1 in YPA (1% yeast extract, 2% peptone, 1% potassium acetate) and grown 16-18 h at 30°C. Cells were then resuspended at OD600 of 0.5 in 1% potassium acetate (Spo medium) supplemented with uracil, histidine, and leucine, and incubated at 26°C. RNA-seq samples were collected at 4 hours post-transfer to Spo medium. Genes positively regulated (785):
SEO1, TIM12, PHO5, YMC2, MUD1, SLI15, ICS2, CDC28, TOS1, SWD3, DTR1, SMP1, YBR184W, MBA1, PCH2, GDT1, MSI1, YBR197C, MCM7, FTH1, SWC5, PBP2, AAG1, ALG7, ARO4,
SPO23, DUT1, POP4, MRPL27, YBR284W, SUL1, PCA1, MAL31, COS2, CHA1, VAC17, PRD1, HBN1, AGP1, KCC4, LEU2, YCL001W-A, YCL001W-B, YCR001W, MRPL32, HTL1, ELO2, YCR043C, THR4, TVS1,
CSM1, ADH7, COS7, YDL241W, TIM22, YDL211C, UGA4, GGC1, NUS1, YDL186W, PCL9, YDL177C, GLT1, CMR1, MSH5, RPC53, PCL2, CYK3, RRP42, QRI1, LUC7, BDF2, UBC9, RAD59, MCH1,
SLC1, STP4, SIT4, PRM7, BSC1, CDC7, NOP1, YDL012C, MCD1, RAD57, PSF1, ARO3, KRS1, RSM10, HEM13, DBF4, PPH3, ILT1, RLI1, PDS1, FIN1, MRX16, PEX7, MKC7, SCC2,
HST4, UME6, BTT1, RKM4, PHM6, ZIP1, SUR2, GIC2, YFT2, HXT7, YDR344C, PAL1, YPQ2, TRR1, TRP4, PHO92, BCS1, URH1, NPL3, THI74, APT2, ECM11, RMT2, SDC1, SNM1,
DIG2, PHO8, PAC11, SLD5, IZH1, SAM2, LPP1, GMC1, GIN4, SPS2, CAB1, FIT1, YEL077C, YEL075C, RMD6, DLD3, HXT13, CAN1, GLY1, UTR2, CYC7, SNU13, RIP1, URA3, GTT3,
MNN1, PMI40, YER010C, YER039C-A, SAH1, MEI4, HIS1, FCY2, CEM1, GPP2, ARG56, RNR1, MET6, AIM11, RAD51, LSM4, FTR1, YER158C, ADK2, DMC1, YER187W, YER189W, YRF1-2, YFL067W, YFL066C,
